Pathway figure: Shigella modulates the innate immune response in epithelial cells
Paper: How Do the Virulence Factors of Shigella Work Together to Cause Disease?. Emily Mattock, et al. Front Cell Infect Microbiol. 2017;7:64. PMC5364150, F7
Possible Homo sapiens genes, matched automatically to the figure's text: TRAF2, TRAF6, MDM2
Possible Mus musculus genes, matched automatically to the figure's text: Traf2, Traf6, Mdm2

Caption: Shigella modulates the innate immune response in epithelial cells. NFκB can be activated via many pathways during Shigella infection, including genotoxic stress during invasion and recognition of the lipopolysaccharide on the bacterial surface. This may explain the redundancy of Shigella effectors, many of which have the ability to interfere with these pathways, leading to efficient inhibition of NFκB. IpgD increases levels of PI5P, which activates PI3K and Akt and inhibits p53 and caspase 3. OspC3 sequesters the p19 pre-cursor of caspase 4, which prevents its heterodimerization with p10 and inhibits capase 4 activation. OspI deamidates Ubc13, which inhibits ubiquitination of TRAF6 and prevents activation of the TRAF6-NFκB pathway. IpaH0722 ubiquitylates TRAF2, leading to its proteasomal degradation and preventing recruitment of IKK and activation of NFκB. Polyubiquitination of NEMO/IKKγ is dependent on IpaH9.8 binding to A20 binding inhibitor of NFκB (ABIN-1), leading to proteasomal degradation of NEMO/IKKγ, activation of IκBα, and inhibition of NFκB. IpaH9.8 also localizes to the nucleus where it catalyses ubiquitination of U2AF35, leading to its degradation and consequently reduced il-8 expression and decreased neutrophil recruitment. By an unknown mechanism, OspG prevents SCFβ−TrCP from ubiquitinating IκBα, preventing degradation of IκBα and activation of NFκB. OspZ blocks the nuclear translocation of p65, a subunit of NFκB, thereby inhibiting activation of NFκB. Threonine desphosphorylation of MAPKs by OspF leads to inactivation of ERK1/2 and p38 MAPK pathways and inhibition of histone H3 phosphorylation (H3pS10). This produces an inaccessible chromatin conformation at the gene promoters of inflammatory cytokines and chemokines, meaning NFκB cannot activate their transcription.
